MNXR120370: reaction in the MetaNetX namespace

Reaction: 1,6-dihydro-beta-NAD (MNXM162614) + Acceptor (MNXM8975) = a reduced two electron carrier (MNXM36) + NAD(+) (MNXM8)
Not balanced or not checked.
Compounds:
- 1,6-dihydro-beta-NAD (MNXM162614; chebi:88140), C21H27N7O14P2, charge -2, SMILES NC(=O)C1=CN([C@@H]2O[C@H](COP(=O)([O-])OP(=O)([O-])OC[C@H]3O[C@@H](N4C=NC5=C4N=CN=C5N)[C@H](O)[C@@H]3O)[C@@H](O)[C@H]2O)CC=C1
- Acceptor (MNXM8975; keggC:C00028)
- a reduced two electron carrier (MNXM36; metacycM:Donor-H2), H4*, charge 0, SMILES [H][*]([H])([H])[H]
- NAD(+) (MNXM8; chebi:57540), C21H26N7O14P2, charge -1, SMILES NC(=O)C1=CC=C[N+]([C@@H]2O[C@H](COP(=O)([O-])OP(=O)([O-])OC[C@H]3O[C@@H](N4C=NC5=C4N=CN=C5N)[C@H](O)[C@@H]3O)[C@@H](O)[C@H]2O)=C1

The same reaction in each source database:
- MetaCyc RXN-16771: NAD+ + a reduced two electron carrier = 1,6-dihydro-beta-NAD + an oxidized electron carrier + H+
- ModelSEED rxn48095: NAD + Donor-H2 = H+ + Acceptor + 1,6-dihydro-beta-NAD
